Organism: Homo sapiens

Regulation collected from pathway and interaction resources:
EGFR (Epidermal growth factor receptor) acts on [this gene product] [BEL-Large-Corpus, NetPath; PMID 19509291, 15951569]
CREB1 (Cyclic AMP-responsive element-binding protein 1) activates [this gene product] [SPIKE; PMID 20864035]
AR (Androgen receptor) regulates transcription of [this gene product] [HTRIdb; PMID 20610535]
Binding partners, no direction known: CRK [HINT, IntAct, Lit-BM-17; PMID 35044719, 25814554]; GRAP2 [ELM, HINT, HuRI, IntAct, Lit-BM-17; PMID 19509291, 32296183, 33961781, 25814554, 26186194]; GRB2 [ELM, HINT, HuRI, IntAct, Lit-BM-17, NetPath, SPIKE; PMID 19509291, 32296183, 21706016, 33961781, 20936779, 21988832, 25416956]; PTPN11 [NetPath, SPIKE; PMID 19509291]

Intercellular roles and location: intracellular
NetPath pathways: Epidermal growth factor receptor (EGFR)

Target: GAREM1
Identifier: Q9H706
Protein name: GRB2-associated and regulator of MAPK protein 1